Reaction: 3,3',5'-triiodo-L-thyronine [side 1] = 3,3',5'-triiodo-L-thyronine [side 2]
Mass and charge balanced. Transport between compartments.
Compounds:
- 3,3',5'-triiodo-L-thyronine (MNXM1102093; chebi:57261), C15H12I3NO4, charge 0, SMILES [NH3+][C@@H](CC1=CC(I)=C(OC2=CC(I)=C(O)C(I)=C2)C=C1)C(=O)[O-]

The same reaction in each source database:
- BiGG: Reverse-triiodthyronine [model boundary] = Reverse-triiodthyronine [extracellular]
- BiGG: Reverse-triiodthyronine [cytosol] = Reverse-triiodthyronine [extracellular]
- Rhea: 3,3',5'-triiodo-L-thyronine(out) = 3,3',5'-triiodo-L-thyronine(in)
- VMH: reverse-triiodthyronine [extracellular] => reverse-triiodthyronine [cytosol]

Names: Reverse-triiodthyronine exchange; Organic anion transporter 5 Utilized transport

Source identifiers: BiGG EX_HC02187_e, BiGG r2352, Rhea 71815, VMH r2352
MetaNetX MNXR189080
